# QdoR regulon

Organism: Bacillus licheniformis DSM 13
Source: RegPrecise 3
Regulator type: Transcription factor
Regulation mode: repressor
Size: 2 genes in 1 operons
Method: comparative genomics reconstruction; positions are relative to the first gene's start codon

Regulated operons:
- qdoR-lmrB. Site: ATAGACCGATCAGTATAA at -38 (score 5.1). Genes: qdoR (BLi01311): Transcriptional regulator of multidrug resistance regulon, TetR family; lmrB (BLi01310): Lincomycin resistance protein lmrB.

Biological process: Multidrug resistance
Effector: Quercetin; Fisetin; Tamarixetin; Galangin
Regulator family: TetR
Regulator locus tag: BLi01311
Regulog: QdoR - Bacillales
